# RAMP2 (receptor activity modifying protein 2)

Organism: Homo sapiens
Source: CollecTRI2
Regulator class: other regulator or complex
Content: signed links from curated resources and from text mining of abstracts (ExTRI2); counts in brackets are statements of an increase or a decrease

Activated targets (6):
- CDH5 (cadherin 5): GOA; PMID 18097473
- CLDN1 (claudin 1): GOA; PMID 18097473
- CLDN5 (claudin 5): GOA
- COL4A1 (collagen type IV alpha 1 chain): GOA; PMID 18097473
- NOS3 (nitric oxide synthase 3): GOA
- VEGFA (vascular endothelial growth factor A): GOA
